Caption: Schematic of cytokine interactions, pathway crosstalk, and TME remodeling
Paper: Inflammation, immunity, and invasion: the pivotal role of cytokine storms in cervical carcinogenesis. Emmanuel Ifeanyi Obeagu, et al. Ann Med Surg (Lond). 2026 Jan;88(1). PMC12768048, F2
Pathway figure: Inflammation, immunity, and invasion: the pivotal role of cytokine storms in cervical carcinogenesis
